Schematic illustration demonstrating putative signaling pathways involved in PDGF-BB-mediated increase in proliferation of NPCs
Platelet-Derived Growth Factor-BB Restores Human Immunodeficiency Virus Tat–Cocaine-Mediated Impairment of Neurogenesis: Role of TRPC1 Channels. Honghong Yao, et al. J Neurosci. 2012 Jul 18;32(29):9835-9847. PMC3438664, F11

Schematic illustration demonstrating putative signaling pathways involved in PDGF-BB-mediated increase in proliferation of NPCs. PDGF-BB-mediated engagement of the PDGF-αR and PDGF-βR stimulated the PLC/IP3 receptor and PI3K pathways, which in turn, activated TRPC1 channels, resulting in Ca2+ influx transients, culminating in activation of ERK/CREB and mTOR/4E-BP–p70S6K6 but not the Akt/NF-κB pathway. PIP2, Phosphatidylinositol (4,5)-bisphosphate.
